25B-NBOMe
KEGG compound C22773
Also called: 2-(4-Bromo-2,5-dimethoxyphenyl)-N-(2-methoxybenzyl)ethanamine

[Properties]
* Formula: C18H22BrNO3
* Exact mass: 379.0783
* Mol weight: 380.28

[Classification]
* Narcotics and psychotropics in Japan [br08308.html] > Narcotics by Cabinet Order Article 1 (163 substances)

[Cross-references]
* CAS: 1026511-90-9
* PubChem: 497620128
